Curated chemical-gene interactions, Comparative Toxicogenomics Database
Organism: Clarias batrachus

The compound results in decreased expression of mRNA:
- CS (PMID 12658717)

The compound results in decreased expression of protein:
- CS (PMID 12658717)

The compound results in increased activity of protein:
- G6PD (PMID 12658717)

Interactions in context:
- Cycloheximide inhibits the reaction [Thyroxine inhibits the reaction [the compound results in decreased activity of CS protein]] (PMID 12658717)
- Dactinomycin inhibits the reaction [Thyroxine inhibits the reaction [the compound results in decreased activity of CS protein]] (PMID 12658717)
- Thyroxine inhibits the reaction [the compound results in decreased activity of CS protein] (PMID 12658717)
- Thyroxine inhibits the reaction [the compound results in decreased expression of CS mRNA] (PMID 12658717)
- Thyroxine inhibits the reaction [the compound results in increased activity of G6PD protein] (PMID 12658717)

Compound: Thiourea (MeSH D013890)
